Curated chemical-gene interactions, Comparative Toxicogenomics Database
Organism: Homo sapiens

The compound binds to protein:
- ESR1, ESR2 (PMID 17287592)

The compound results in increased expression of mRNA:
- TFF1, VEGFA (PMID 15946813)

The compound results in increased activity of protein:
- ESR1 (PMID 15946813)

Interactions in context:
- Estradiol inhibits the reaction [the compound binds to ESR1 protein] (PMID 17287592)
- the compound binds to and results in increased activity of ESR1 protein (PMID 15946813)
- the compound inhibits the reaction [Estradiol binds to ESR1 protein] (PMID 15946813)
- Estradiol inhibits the reaction [the compound binds to ESR2 protein] (PMID 17287592)
- the compound binds to and results in increased activity of ESR2 protein (PMID 15946813)
- the compound inhibits the reaction [Estradiol binds to ESR2 protein] (PMID 15946813)

Compound: royal jelly (MeSH C058787)
